Starch and sucrose metabolism in Acetobacter fabarum
Subsystem of Ankrah2021 - Genome scale metabolic model of Drosophila gut microbe Acetobacter fabarum (BioModels MODEL2002040002), a genome-scale metabolic model of Acetobacter fabarum. It holds 5 reactions and 2 genes.

- H2O + Sucrose -> D-Fructose + D-Glucose in the cytoplasm. Sucrose hydrolyzing enzyme (EC 3.2.1.10, 3.2.1.20, 3.2.1.26, 3.2.1.48), no gene assigned.
- H2O + Trehalose -> 2 D-Glucose in the periplasm. Alpha,alpha-trehalase (periplasm) (EC 3.2.1.28), no gene assigned.
- D-Glucose 6-phosphate + UDP glucose -> H+ + alpha,alpha'-Trehalose 6-phosphate + UDP in the cytoplasm. Alpha,alpha-trehalose-phosphate synthase (UDP-forming) (EC 2.4.1.15), encoded by HK20_03520.
- H2O + alpha,alpha'-Trehalose 6-phosphate -> Phosphate + Trehalose in the cytoplasm. Trehalose-phosphatase (EC 3.1.3.12), encoded by HK20_03525.
- H2O + Trehalose -> 2 D-Glucose in the cytoplasm. Alpha,alpha-trehalase (EC 3.2.1.28), no gene assigned.